MNXR110435: dTDP-D-olivose:urdamycin-G D-olivosyltransferase

Reaction: dTDP + 3 H(+) + urdamycin A = dTDP-D-olivose + Urdamycin G
Mass and charge balanced.
Compounds:
- dTDP (MNXM152; chebi:58369), C10H13N2O11P2, charge -3, SMILES CC1=CN([C@H]2C[C@H](O)[C@@H](COP(=O)([O-])OP(=O)([O-])[O-])O2)C(=O)NC1=O
- H(+) (MNXM1; mnx:PROTON), H, charge 1, SMILES [H+]
- urdamycin A (MNXM741437; chebi:32279), C43H56O17, charge 0, SMILES C[C@@H]1O[C@@H](O[C@@H]2C[C@H](C3=CC=C4C(=O)C5=C(C=C[C@]6(O)C[C@@](C)(O)CC(=O)[C@]56O[C@H]5CC[C@H](O)[C@H](C)O5)C(=O)C4=C3O)O[C@H](C)[C@H]2O)CC[C@@H]1O[C@H]1C[C@@H](O)[C@H](O)[C@@H](C)O1
- dTDP-D-olivose (MNXM2670; chebi:29729), C16H26N2O14P2, charge 0, SMILES CC1=CN([C@H]2C[C@H](O)[C@@H](COP(=O)(O)OP(=O)(O)O[C@@H]3C[C@@H](O)[C@H](O)[C@@H](C)O3)O2)C(=O)NC1=O
- Urdamycin G (MNXM6469; chebi:32282), C37H46O14, charge 0, SMILES C[C@@H]1O[C@@H](O[C@@H]2C[C@H](C3=CC=C4C(=O)C5=C(C=C[C@]6(O)C[C@@](C)(O)CC(=O)[C@]56O[C@H]5CC[C@H](O)[C@H](C)O5)C(=O)C4=C3O)O[C@H](C)[C@H]2O)CC[C@@H]1O
EC numbers: 2.4.1.-

The same reaction in each source database:
- KEGG R06668 (dTDP-D-olivose:urdamycin-G D-olivosyltransferase): Urdamycin G + dTDP-D-olivose <=> Urdamycin A + dTDP
- ModelSEED rxn14253 (dTDP-D-olivose:urdamycin-G D-olivosyltransferase; R06668): dTDP-D-olivose + Urdamycin G = dTDP + Urdamycin A
